ATRX (ATRX chromatin remodeler)
Homo sapiens, TRRUST v2

Content: regulatory links found by sentence-based text mining and checked by hand

Repressed targets (2):
- HBA1 (hemoglobin subunit alpha 1): PMID 7697714
- HBA2 (hemoglobin subunit alpha 2): PMID 7697714
